Pathway figure: Advances in Our Understanding of the Mechanism of Action of Drugs (including Traditional Chinese Medicines) for the Intervention and Treatment of Osteoporosis
Paper: Advances in Our Understanding of the Mechanism of Action of Drugs (including Traditional Chinese Medicines) for the Intervention and Treatment of Osteoporosis. Junjie Lu, et al. Front Pharmacol. 2022;13:938447. PMC9237325, F1
Automatic matches of the figure's words to Homo sapiens gene names (unchecked): MSC, SLC25A37, TNFSF11, BTF3P11, TNFRSF11B, FUT1, IL11, TNFRSF11A, IL1B, TNF, CSF1, NOX4, DECR1

Caption: Mechanism diagram of bone formation and loss. Bone marrow-derived hematopoietic stem cells differentiate into monocytes or macrophages, which then differentiate into osteoclast precursor cells, then differentiate into osteoclasts and participate in bone loss. When estrogen levels are reduced or inflammatory factors are activated, the RANKL/RANK signaling pathway is activated, leading to increased osteoclast differentiation. The increased ROS levels or endoplasmic reticulum stress also leads to increased osteoclast differentiation. Bone marrow-derived mesenchymal stem cells differentiate into osteoblast precursor cells, which then differentiate into osteoblasts and participate in bone formation. The Osteoblasts produce OPG, competitively bind RANKL and inhibit osteoclast differentiation, thereby reducing osteoclast production. Bone formation and bone loss are in dynamic balance to maintain bone integrity and normal bone structure and function. Bone formation and bone loss are in dynamic balance to maintain skeletal integrity, normal bone structure and function.
